Type: protein
Organism: Homo sapiens

Targets:
1. [this protein] increases the expression of ANPEP by transcriptional regulation (indirect). PMID 20440264
2. [this protein] increases the expression of ERMAP by transcriptional regulation (indirect). PMID 20440264
3. [this protein] increases the expression of INHBA by transcriptional regulation (indirect). PMID 20440264
4. [this protein] increases the expression of KDR by transcriptional regulation (indirect). PMID 20440264
5. [this protein] increases the expression of PTGS2 by transcriptional regulation (indirect). PMID 20440264
6. [this protein] increases the expression of RALGPS1 by transcriptional regulation (indirect). PMID 20440264
7. [this protein] increases the expression of SPON1 by transcriptional regulation (indirect). PMID 20440264
8. [this protein] increases the expression of UGT8 by transcriptional regulation (indirect). PMID 20440264
9. [this protein] represses the expression of BDKRB2 by transcriptional regulation (indirect). PMID 20440264
10. [this protein] represses the expression of BPI by transcriptional regulation (indirect). PMID 20440264
11. [this protein] represses the expression of CELF2 by transcriptional regulation (indirect). PMID 20440264
12. [this protein] represses the expression of COL9A3 by transcriptional regulation (indirect). PMID 20440264
13. [this protein] represses the expression of DKK3 by transcriptional regulation (indirect). PMID 20440264
14. [this protein] represses the expression of EGR1 by transcriptional regulation (indirect). PMID 20440264
15. [this protein] represses the expression of FGF7 by transcriptional regulation (indirect). PMID 20440264
16. [this protein] represses the expression of H2BC21 by transcriptional regulation (indirect). PMID 20440264
17. [this protein] represses the expression of NPTX1 by transcriptional regulation (indirect). PMID 20440264
18. [this protein] represses the expression of PHYHIPL by transcriptional regulation (indirect). PMID 20440264
19. [this protein] represses the expression of PTGER1 by transcriptional regulation (indirect). PMID 20440264

Regulator: IRX1
Identifier: P78414
Protein name: Iroquois-class homeodomain protein IRX-1